A biochemical reaction

[Equation]
[3-Methyl-2-oxobutanoate dehydrogenase (2-methylpropanoyl-transferring)] phosphate + H2O <=> [3-Methyl-2-oxobutanoate dehydrogenase (2-methylpropanoyl-transferring)] + Orthophosphate

[Compounds]
  H2O (C00001, H2O)
  Orthophosphate (C00009, H3PO4)
  [3-Methyl-2-oxobutanoate dehydrogenase (2-methylpropanoyl-transferring)] phosphate (C01308, C4H7N2O6PR2)
  [3-Methyl-2-oxobutanoate dehydrogenase (2-methylpropanoyl-transferring)] (C04726, C4H6N2O3R2)

[Substrate-product pairs]
  [3-Methyl-2-oxobutanoate dehydrogenase (2-methylpropanoyl-transferring)] phosphate / [3-Methyl-2-oxobutanoate dehydrogenase (2-methylpropanoyl-transferring)] (RC00017)

Name of this reaction: [3-methyl-2-oxobutanoate dehydrogenase (2-methylpropanoyl-transferring)]-phosphate phosphohydrolase
KEGG reaction R03515

[Enzymes]
  [3-methyl-2-oxobutanoate dehydrogenase (2-methylpropanoyl-transferring)]-phosphatase (EC 3.1.3.52)
